Pathway figure: Regulation on tumor metastasis by Raf kinase inhibitory protein: New insight with reactive oxygen species signaling
Paper: Regulation on tumor metastasis by Raf kinase inhibitory protein: New insight with reactive oxygen species signaling. Chi-Tan Hu, et al. Tzu Chi Med J. 2021 Oct-Dec;33(4):332-338. PMC8532577, F1
Automatic matches of the figure's words to Homo sapiens gene names (unchecked): HSPD1, MAPK1, MAPK3, MAPK11, MAPK12, MAPK13, MAPK14, MAPK8, MAPK9, MAPK10, PEBP1, PDGFA, PDGFB, PDGFC, PDGFD, FGF1, FGF2, FGF3, FGF4, FGF5, FGF6, FGF7, FGF8, FGF9, FGF10, FGF11, FGF12, FGF13, FGF14, FGF16, FGF17, FGF18, FGF19, FGF20, FGF21, FGF22, FGF23, TGFB1, TGFB2, TGFB3, HGF, IL6, SOS1, EGF, HADHA, PLAT, EPHB2

Caption: Upon stimulation of hepatocellular carcinoma by tetradecanoyl-phorbol-13-acetate, mitochondria reactive oxygen species is generated which can be blocked by mitochondria reactive oxygen species scavenger MitoTEMPO and Metformin. The mitochondria reactive oxygen species thus generated may oxidize heat shock protein 60 resulting in Raf kinase inhibitory protein dissociation from heat shock protein 60/mitogen-activated protein kinase (ERK and JNK) complex, triggering Mt → cytosol translocation of heat shock protein 60/mitogen-activated protein kinase. On the other hand, some mitochondria reactive oxygen species that diffuse into cytosol may also oxidize cytosolic heat shock protein 60, releasing Raf kinase inhibitory protein. Both the pathways contribute to the robust activation of mitogen-activated protein kinase s in the cytosol. It can be proposed that the same molecular event may occur in the signal pathway driven by other metastatic factors capable of generating reactive oxygen species via receptor tyrosine kinase in the tumor environment (indicated on the upper left panel). Solid lines: established pathway. Dashed line: proposed pathway
